Fine adjustment of autophagy by the AMPK-mTORC1-Ulk1/2 kinase network
Role of AMPK-mTOR-Ulk1/2 in the Regulation of Autophagy: Cross Talk, Shortcuts, and Feedbacks. Sebastian Alers, et al. Mol Cell Biol. 2012 Jan;32(1):2-11. PMC3255710, Fig 2

Fine adjustment of autophagy by the AMPK-mTORC1-Ulk1/2 kinase network. The two protein complexes AMPK and mTORC1 are known to oppositely regulate the autophagy inducing complex Ulk1/2-Atg13-FIP200. Under sufficient supply of growth factors and nutrients, the active mTORC1 stimulates growth related processes such as protein translation, e.g., by phosphorylation of S6K1 and 4E-BP, while simultaneously inhibiting self-consuming processes such as autophagy (, ). mTORC1 activity is positively regulated by growth factor signaling via the PI3K-Akt pathway. Akt activates mTORC1 by inhibition of TSC1/2 (, , , ) or PRAS40 (), two negative regulators of mTORC1 activity that both antagonize the Rheb-mediated activation. Hypoxia counteracts mTORC1 activation via the TSC1/2-Rheb pathway, e.g., by upregulation of REDD1 (). Amino acids, in contrast, stimulate the Rag-GTPase-dependent recruitment of mTORC1 to lysosomes and its subsequent activation by Rheb-GTPases (, , ). The catalytic activity of AMPK crucially depends on phosphorylation by upstream kinases, such as the constitutively active LKB1. AMPK activity is further enhanced by decreasing ATP/AMP ratios (). In addition, the other two known upstream kinases, CaMKKβ and TAK1, have been implicated in AMPK-mediated autophagy induction by intracellular [Ca2+] and TRAIL treatment, respectively (, ). Under low-energy conditions, AMPK positively regulates autophagy induction () through inhibition of mTORC1. This releases the negative regulation of mTORC1 on the Ulk1/2-Atg13-FIP200 complex, especially on Ulk1/2 kinase activity (, , ). AMPK inhibits mTORC1 either via the TSC1/2-Rheb pathway () or by direct phosphorylation of raptor (). However, AMPK is also able to bind, phosphorylate, and directly activate Ulk1/2 (, , , , , ). Again, this interaction is counteracted by mTORC1 (). For a more detailed discussion see Roach () and . Prolonged TORC1 activation, on the other hand, leads to the accumulation of Sestrin (SESN) in Drosophila, a DNA damage-inducible protein that suppresses TOR activity by AMPK activation (). Furthermore, mTORC1 not only inhibits autophagy by suppressing Ulk1/2 kinase activity, it also simultaneously inhibits DAP1, a negative regulator of autophagy (). mTORC1 inhibition thus leads to both autophagy induction via Ulk1/2-Atg13-FIP200 and to its restriction via DAP1. Ulk1 kinase activity might be linked to autophagy induction in several ways. Two downstream targets of Ulk1 have been proposed thus far. First, Ulk1 directly phosphorylates AMBRA1, a Beclin1-interacting protein and regulatory component of the PI3K class III complex () and, second, it phosphorylates and activates a distinct myosin light chain kinase (MLCK) in mammals (ZIPK) and Drosophila (Sqa) (). Two Ulk1-dependent feedback loops additionally help to fine-tune the autophagic response. Ulk1 has been shown to phosphorylate and inhibit both of its upstream regulators AMPK and mTORC1. While phosphorylation of raptor might help to maintain mTORC1 inhibition when nutrients are limited (, ), the inhibition of AMPK activity by Ulk1 antagonizes this action and restricts the autophagic response (). This perplexingly complex network of mutual activation and inhibition will ultimately establish an appropriate response to conflicting demands.

Automatic matches of the figure's words to Homo sapiens gene names (unchecked): TSC2, RHEB, ULK1, ULK2, ATG13, MTOR, AMBRA1
